Organism: Homo sapiens
Category: Metabolite Pathway / Drug Action

Summary:
Tamoxifen is a selective estrogen modulator (SERM) used in the treatment of estrogen-sensitive breast cancer. Tamoxifen itself only has weak anti-estrogen effects and must be converted into more active metabolites to have therapeutic activity. Metabolism takes place in the liver and is carried out primarily by cytochrome P450 enzymes. Tamoxifen is hydroxylated by CYP2D6 and demethylated by CYP3A4 and CYP3A5, producing the active metabolites 4-hydroxytamoxifen and endoxifen. These metabolites inhibit estrogen binding to estrogen receptors in breast cancer cells, which in turn inhibit tumour growth.

Reactions:
1. Transport: 4-Hydroxytamoxifen => 4-Hydroxytamoxifen; in Cytoplasm
2. Phosphoadenosine phosphosulfate + 4-Hydroxytamoxifen => 4-Hydroxytamoxifen sulfate + Adenosine 3',5'-diphosphate; catalyst: Sulfotransferase 1A1 (SULT1A1); EC 2.8.2.1; in Endoplasmic Reticulum
3. Uridine diphosphate glucuronic acid + 4-Hydroxytamoxifen => 4-Hydroxytamoxifen-N-glucuronide + Uridine 5'-diphosphate; catalyst: UDP-glucuronosyltransferase 1-4 (UGT1A4); EC 2.4.1.17; in Endoplasmic Reticulum
4. 4-Hydroxytamoxifen => Estrogen receptor (ESR1); in Cytoplasm
5. Uridine diphosphate glucuronic acid + 4-Hydroxytamoxifen => 4-Hydroxytamoxifen-O-glucuronide + Uridine 5'-diphosphate; catalyst: UDP-glucuronosyltransferase 1-4 (UGT1A4); EC 2.4.1.17; in Endoplasmic Reticulum
6. Hydrogen Ion + Oxygen + 4-Hydroxytamoxifen + NADPH => Water + Endoxifen + Formaldehyde + NADP; catalyst: Cytochrome P450 3A5 (CYP3A5), Cytochrome P450 3A4 (CYP3A4); in Endoplasmic Reticulum
7. Transport: Endoxifen => Endoxifen; in Cytoplasm
8. Endoxifen => Estrogen receptor (ESR1)
9. Endoxifen + Uridine diphosphate glucuronic acid => Endoxifen O-glucuronide + Uridine 5'-diphosphate; catalyst: UDP-glucuronosyltransferase 1-10 (UGT1A10); EC 2.4.1.17; in Endoplasmic Reticulum
10. Endoxifen => Norendoxifen; in Cytosol
11. Phosphoadenosine phosphosulfate + Endoxifen => Endoxifen sulfate + Adenosine 3',5'-diphosphate; catalyst: Sulfotransferase 1A1 (SULT1A1); EC 2.8.2.1; in Endoplasmic Reticulum
12. Hydrogen Ion + Tamoxifen + Oxygen + NADPH => Water + N-Desmethyltamoxifen + Formaldehyde + NADP; catalyst: Cytochrome P450 3A5 (CYP3A5), Cytochrome P450 3A4 (CYP3A4); in Endoplasmic Reticulum
13. N-Desmethyltamoxifen + Hydrogen Ion + Oxygen + NADPH => Water + NADP + α-Hydroxy-N-desmethyl-tamoxifen; catalyst: Cytochrome P450 3A4 (CYP3A4); in Endoplasmic Reticulum
14. N-Desmethyltamoxifen + Hydrogen Ion + Oxygen + NADPH => Water + N,N-Didesmethyltamoxifen + NADP + Formaldehyde; catalyst: Cytochrome P450 3A4 (CYP3A4); in Endoplasmic Reticulum
15. N-Desmethyltamoxifen + Hydrogen Ion + Oxygen + NADPH => Water + Endoxifen + NADP; catalyst: Cytochrome P450 2D6 (CYP2D6); EC 1.14.14.1; in Endoplasmic Reticulum
16. Tamoxifen + Uridine diphosphate glucuronic acid => Tamoxifen-N-glucuronide + Uridine 5'-diphosphate; catalyst: UDP-glucuronosyltransferase 1-4 (UGT1A4); EC 2.4.1.17; in Endoplasmic Reticulum
17. Hydrogen Ion + Tamoxifen + Oxygen + NADPH => Water + NADP + 4'-Hydroxytamoxifen; catalyst: Cytochrome P450 2B6 (CYP2B6), Cytochrome P450 2D6 (CYP2D6); EC 1.14.14.1; in Endoplasmic Reticulum
18. α-Hydroxytamoxifen => α-Hydroxy-tamoxifen-O-glucuronide; in Cytosol
19. Hydrogen Ion + Tamoxifen + Oxygen + NADPH => Water + NADP + 4-Hydroxytamoxifen; catalyst: Cytochrome P450 2D6 (CYP2D6); EC 1.14.14.1; in Endoplasmic Reticulum
20. Water + NADP + Tamoxifen N-oxide => Hydrogen Ion + Tamoxifen + Oxygen + NADPH; catalyst: Cytochrome P450 3A4 (CYP3A4); in Endoplasmic Reticulum
21. Hydrogen Ion + Tamoxifen + Oxygen + NADPH => Water + NADP + α-Hydroxytamoxifen; catalyst: Cytochrome P450 3A4 (CYP3A4); in Endoplasmic Reticulum
22. Hydrogen Ion + Tamoxifen + Oxygen + NADPH => Water + NADP + Tamoxifen N-oxide; catalyst: Dimethylaniline monooxygenase [N-oxide-forming] 3 (FMO3), Dimethylaniline monooxygenase [N-oxide-forming] 1 (FMO1); in Endoplasmic Reticulum

Proteins:
Cytochrome P450 2D6 (CYP2D6, P10635); Cytochrome P450 3A4 (CYP3A4, P08684); Cytochrome P450 2B6 (CYP2B6, P20813); Cytochrome P450 3A5 (CYP3A5, P20815); Dimethylaniline monooxygenase [N-oxide-forming] 3 (FMO3, P31513); UDP-glucuronosyltransferase 1-10 (UGT1A10, Q9HAW8); UDP-glucuronosyltransferase 1-4 (UGT1A4, P22310); Sulfotransferase 1A1 (SULT1A1, P50225); Dimethylaniline monooxygenase [N-oxide-forming] 1 (FMO1, Q01740); Estrogen receptor (ESR1, P03372)

Metabolites:
4'-Hydroxytamoxifen; 4-Hydroxytamoxifen; 4-Hydroxytamoxifen sulfate; 4-Hydroxytamoxifen-N-glucuronide; 4-Hydroxytamoxifen-O-glucuronide; Adenosine 3',5'-diphosphate; Endoxifen; Endoxifen O-glucuronide; Endoxifen sulfate; Formaldehyde; Hydrogen Ion; N,N-Didesmethyltamoxifen; N-Desmethyltamoxifen; NADP; NADPH; Norendoxifen; Oxygen; Phosphoadenosine phosphosulfate; Tamoxifen; Tamoxifen N-oxide; Tamoxifen-N-glucuronide; Uridine 5'-diphosphate; Uridine diphosphate glucuronic acid; Water; α-Hydroxy-N-desmethyl-tamoxifen; α-Hydroxy-tamoxifen-O-glucuronide; α-Hydroxytamoxifen

References:
PMID 19574470, PMID 19629072, PMID 3754034, PMID 3753802, PMID 8600466, PMID 11181494, PMID 3460094, PMID 3267210, PMID 2574001, PMID 15768052, PMID 21289075, PMID 11470993, PMID 15190123, PMID 2573390, PMID 1898728, PMID 1339448, PMID 11434514, PMID 8654418, PMID 9417913, PMID 17531949, PMID 1712018

Pathway: Tamoxifen Action Pathway (SMP0000471, PW000250)